Reaction: D-maltose (MNXM1106000) + ATP (MNXM3) = H(+) (MNXM1) + ADP (MNXM40333) + alpha-maltose 1-phosphate (MNXM5617)
Mass and charge balanced.

The same reaction in each source database:
- KEGG: ATP + Maltose <=> ADP + alpha-Maltose 1-phosphate
- Rhea: D-maltose + ATP = alpha-maltose 1-phosphate + ADP + H(+)
- ModelSEED: ATP + Maltose = ADP + H+ + alpha-Maltose 1-phosphate

Names: ATP:alpha-maltose 1-phosphotransferase; R09945; maltokinase
EC numbers: 2.7.1.175 (maltokinase)
Source identifiers: KEGG R09945, Rhea 31915, ModelSEED rxn16790, ModelSEED rxn16792
MetaNetX MNXR150700
